EC 2.4.1.345: phosphatidyl-myo-inositol alpha-mannosyltransferase

Reaction catalysed:
- a 1,2-diacyl-sn-glycero-3-phospho-(1D-myo-inositol) + GDP-alpha-D-mannose = a 1,2-diacyl-sn-glycero-3-phospho-[alpha-D-mannopyranosyl-(1<->6)-D-myo-inositol] + GDP + H(+)
Other names: guanosine diphosphomannose-phosphatidyl-inositol alpha-mannosyltransferase
Comments:
- The enzyme, found in Corynebacteriales, is involved in the biosynthesis of phosphatidyl-myo-inositol mannosides (PIMs).
- Formerly EC 2.4.1.57.
Class: Transferases (EC 2.-.-.-) > Glycosyltransferases (EC 2.4.-.-) > Hexosyltransferases (EC 2.4.1.-)
Rhea reactions: a 1,2-diacyl-sn-glycero-3-phospho-(1D-myo-inositol) + GDP-alpha-D-mannose = a 1,2-diacyl-sn-glycero-3-phospho-[alpha-D-mannopyranosyl-(1<->6)-D-myo-inositol] + GDP + H(+) (RHEA:47368)
Cofactors recorded on its proteins: Mg(2+) (6)
Pathways recorded on its proteins:
- Phospholipid metabolism; phosphatidylinositol metabolism (6)

Swiss-Prot proteins (6 in 6 organisms):
- Mycobacterium bovis (strain ATCC BAA-935 / AF2122/97): pimA (Q7TY88)
- Mycobacterium leprae (strain TN): pimA (O07147)
- Mycobacterium tuberculosis (strain ATCC 25618 / H37Rv): pimA (P9WMZ5)
- Mycobacterium tuberculosis (strain CDC 1551 / Oshkosh): pimA (P9WMZ4)
- Mycolicibacterium smegmatis (strain ATCC 700084 / mc(2)155) (Mycobacterium smegmatis): pimA (A0QWG6)
- Propionibacterium freudenreichii subsp. shermanii (strain ATCC 9614 / DSM 4902 / CIP 103027 / NCIMB 8099 / CIRM-BIA1): pimA (D7GDZ9)
